Organism: Homo sapiens

Complexes listed under this subunit:
[this subunit] x4 [PDB; PDB:3rez, PDB:3rfe]
GP1BA, [this subunit] x4, GP9 x2 [PDB; PDB:8wfs]
Glycoprotein_Ib_complex: GP1BA, [this subunit] [CellPhoneDB, Cellinker]
GPIb-IX-V complex: GP1BA, [this subunit], GP9, GP5 [CellChatDB, ComplexPortal, SIGNOR; PMID 25297919, 18688235, 14755292, 23336709; PDB:3rez]

Subunit: GP1BB